MNXR186184: reaction in the MetaNetX namespace

Reaction: 2-(9Z-octadecenoyl)-glycerol + ACYL-COA = CoA + a 1-acyl,2-oleoyl-sn-glycerol
Not balanced or not checked.
Compounds:
- 2-(9Z-octadecenoyl)-glycerol (MNXM12267; chebi:73990), C21H40O4, charge 0, SMILES CCCCCCCC/C=C\CCCCCCCC(=O)OC(CO)CO
- ACYL-COA (MNXM491059; seedM:cpd22234), C22H31N7O17P3S*, charge -4, SMILES [*]C(=O)SCCNC(=O)CCNC(=O)[C@H](O)C(C)(C)COP(=O)([O-])OP(=O)([O-])OC[C@H]1O[C@@H](N2C=NC3=C(N)N=CN=C32)[C@H](O)[C@@H]1OP(=O)([O-])[O-]
- CoA (MNXM727276; chebi:57287), C21H32N7O16P3S, charge -4, SMILES CC(C)(COP(=O)([O-])OP(=O)([O-])OC[C@H]1O[C@@H](N2C=NC3=C2N=CN=C3N)[C@H](O)[C@@H]1OP(=O)([O-])[O-])[C@@H](O)C(=O)NCCC(=O)NCCS
- a 1-acyl,2-oleoyl-sn-glycerol (MNXM743727; metacycM:1-acyl-2-oleoyl-glyceride), C22H39O5*, charge 0, SMILES [*]C(=O)OC[C@H](CO)OC(=O)CCCCCCC/C=C\CCCCCCCC

The same reaction in each source database:
- ModelSEED rxn45241: ACYL-COA + 2-mono-C18:1 = CoA + 1-acyl-2-oleoyl-glyceride
